An enzyme

## Reaction
2-oxoadipate + O2 = (R)-2-hydroxyglutarate + CO2

## Reactions in KEGG
2-Oxoadipate + Oxygen <=> (R)-2-Hydroxyglutarate + CO2 (R13011)

## Substrates
2-oxoadipate; O2

## Products
(R)-2-hydroxyglutarate; CO2

## Pathways
Lysine degradation (map00310)
Metabolic pathways (map01100)
Microbial metabolism in diverse environments (map01120)

Name of this enzyme: 2-oxoadipate dioxygenase/decarboxylase
EC 1.13.11.93
Class: Oxidoreductases > Acting on single donors with incorporation of molecular oxygen (oxygenases) > With incorporation of two atoms of oxygen
Systematic name: 2-oxoadipate dioxygenase/carboxy lyase
Also called: ydcJ (gene name)

## Comment
The enzyme, characterized from the bacterium Pseudomonas putida, is involved in an L-lysine catabolic pathway. Contains Fe(II).

## Orthologs
2-oxoadipate dioxygenase/decarboxylase (ydcJ, K25986): E. coli ydcJ
2-oxoadipate dioxygenase/decarboxylase (HGLS, K28522): Arabidopsis AT1G07040

## History
EC 1.13.11.93 created 2022

## References
Thompson MG et al. Massively Parallel Fitness Profiling Reveals Multiple Novel Enzymes in Pseudomonas putida Lysine Metabolism. mBio 10:e02577-18 (2019) PMID:31064836
